EC 1.5.1.15: methylenetetrahydrofolate dehydrogenase (NAD+) (BRENDA) (part 1 of 3)
Synonyms: 5,10-methylenetetrahydrofolate reductase, bifunctional N5,N10-methylene-H4F dehydrogenase/N5,N10-methenyltetrahydrofolate cyclohydrolase, FolD, methylenetetrahydrofolate dehydrogenase-cyclohydrolase, methylenetetrahydrofolate dehydrogenase-methenyltetrahydrofolate cyclohydrolase, methylenetetrahydrofolate reductase, methyleneTHF dehydrogenase, Mg2+-/phosphate-dependent dehydrogenase, Mg2+/NAD-dependent methylenetetrahydrofolate dehydrogenase, More, MTD, MTHFR, NAD+-dependent methylene-H4F dehydrogenase, NAD-dependent dehydrogenase-cyclohydrolase, NMDMC
KEGG pathways: Microbial metabolism in diverse environments; One carbon pool by folate
MetaCyc pathways: folate transformations I; folate transformations II (plants); folate transformations III (E. coli); formaldehyde oxidation VII (THF pathway); formate assimilation into 5,10-methylenetetrahydrofolate; purine nucleobases degradation II (anaerobic); reductive acetyl coenzyme A pathway I (homoacetogenic bacteria); reductive glycine pathway of autotrophic CO2 fixation
BRENDA pathways: purine metabolism; reductive acetyl coenzyme A pathway

Protein in Homo sapiens: human; normal human fibroblasts MCH-39, EBV-transformed normal human lymphoblast lines TL3 and TL4, human tumor lines MNNG/HOS(TE85 clone F-5), MCF-7, CCRF-CEM, osteosarcoma MG-63(ATCC CRL 1427), human chronic myeolitic leukemia line K562, Burkitt lymphoma line Raji, human choriocarcinoma BeWo, human intestinal carcinoma HCT [Mejia 1985]; human [Mackenzie 1988, Yang 1993, Patel 2002]; studied in [Barlowe 1990, Smith 1990, Peri 1993, Price 1993, Tremblay 1995, Appling 1997, Mackenzie 1997]; patients with alcoholic cirrhosis [Saffroy 2004]; MTHFD2 (P13995) [Christensen 2005, Gustafsson 2017, Hitzel 2018]; MTHFD2 (P13995), MTHFD2L (Q9H903) [Shin 2017]
Natural substrates and products in Homo sapiens: L-5,10-methenyl-tetrahydrofolate + NADH <=> L-5,10-methylenetetrahydrofolate + NAD+ [Mejia 1985, Mackenzie 1988, Barlowe 1990, Smith 1990, Peri 1993, Price 1993, Yang 1993, Tremblay 1995, Appling 1997, Mackenzie 1997, Patel 2002]; L-5,10-methylenetetrahydrofolate + NAD+ <=> 5,10-methenyl-tetrahydrofolate + NADH [Mejia 1985, Mackenzie 1988, Barlowe 1990, Smith 1990, Peri 1993, Price 1993, Yang 1993, Tremblay 1995, Appling 1997, Mackenzie 1997, Patel 2002]; key enzyme in folate metabolism playing a major role in provision of methyl groups for DNA methylation and in production of dTMP for DNA synthesis [Saffroy 2004]; 5,10-methylenetetrahydrofolate + NADP+ -> 5,10-methenyltetrahydrofolate + NADPH + H+ [Shin 2017]
Substrates and products in Homo sapiens: bifunctional enzyme [Yang 1993]; 5,10-methylenetetrahydrofolate + NAD+ -> 5,10-methenyltetrahydrofolate + NADH [Christensen 2005]; 5,10-methylenetetrahydrofolate + NADP+ -> 5,10-methenyltetrahydrofolate + NADPH + H+ (about 15% of the rate with NAD+) [Christensen 2005]; 5,10-methylenetetrahydropteroylglutamate + NAD+ -> 5,10-methenyltetrahydropteroylglutamate + NADH + H+ (NAD+-dependent dehydrogenase activity of MTHFD2 is 8.5fold higher than its NADP+-dependent activity) [Shin 2017]; 5,10-methylenetetrahydropteroylglutamate + NAD+ -> 5,10-methenyltetrahydropteroylglutamate + NADH + H+ (NAD+-dependent dehydrogenase activity of MTHFD2L is 3.4fold higher than its NADP+-dependent activity under saturating substrate conditions) [Shin 2017]; 5,10-methylenetetrahydropteroylglutamate + NADP+ -> 5,10-methenyltetrahydropteroylglutamate + NADPH + H+ (NAD+-dependent dehydrogenase activity of MTHFD2 is 8.5fold higher than its NADP+-dependent activity) [Shin 2017]; 5,10-methylenetetrahydropteroylglutamate + NADP+ -> 5,10-methenyltetrahydropteroylglutamate + NADPH + H+ (NAD+-dependent dehydrogenase activity of MTHFD2L is 3.4fold higher than its NADP+-dependent activity under saturating substrate conditions) [Shin 2017]; 5,10-methylenetetrahydropteroylpentaglutamate + NAD+ -> 5,10-methenyltetrahydropteroylpentaglutamate + NADH + H+ (NAD+-dependent dehydrogenase activity of MTHFD2 with the substrate 5,10-methylenetetrahydropteroylglutamate is 8.5fold higher than its NADP+-dependent activity. While the NAD+-dependent activity of MTHFD2 slightly decreases, its maximal NADP+-dependent activity considerably increases with 5,10-methylenetetrahydropteroylpentaglutamate compared to 5,10-methylenetetrahydropteroylglutamate) [Shin 2017]; 5,10-methylenetetrahydropteroylpentaglutamate + NAD+ -> 5,10-methenyltetrahydropteroylpentaglutamate + NADH + H+ (NAD+-dependent dehydrogenase activity of MTHFD2L with the substrate 5,10-methylenetetrahydropteroylglutamate is 3.4fold higher than its NADP+-dependent activity under saturating substrate conditions. While the NAD+-dependent activity of MTHFD2 slightly decreases, its maximal NADP+-dependent activity considerably increases with 5,10-methylenetetrahydropteroylpentaglutamate compared to 5,10-methylenetetrahydropteroylglutamate) [Shin 2017]; 5,10-methylenetetrahydropteroylpentaglutamate + NADP+ -> 5,10-methenyltetrahydropteroylpentaglutamate + NADPH + H+ (NAD+-dependent dehydrogenase activity of MTHFD2 with the substrate 5,10-methylenetetrahydropteroylglutamate is 8.5fold higher than its NADP+-dependent activity. While the NAD+-dependent activity of MTHFD2 slightly decreases, its maximal NADP+-dependent activity considerably increases with 5,10-methylenetetrahydropteroylpentaglutamate compared to 5,10-methylenetetrahydropteroylglutamate) [Shin 2017]
Substrates and products in Homo sapiens: 5,10-methylenetetrahydropteroylpentaglutamate + NADP+ -> 5,10-methenyltetrahydropteroylpentaglutamate + NADPH + H+ (NAD+-dependent dehydrogenase activity of MTHFD2L with the substrate 5,10-methylenetetrahydropteroylglutamate is 3.4fold higher than its NADP+-dependent activity under saturating substrate conditions. While the NAD+-dependent activity of MTHFD2 slightly decreases, its maximal NADP+-dependent activity considerably increases with 5,10-methylenetetrahydropteroylpentaglutamate compared to 5,10-methylenetetrahydropteroylglutamate) [Shin 2017]
Cofactors in Homo sapiens: NAD+ [Mackenzie 1988, Barlowe 1990, Appling 1997]; NAD+ (NAD+ cofactor can be replaced by NADP+) [Yang 1993]; NAD+ (the enzyme exhibits dual redox cofactor specificity, utilizing either NADP+ or NAD+. NAD+-dependent dehydrogenase activity of MTHFD2 with the substrate 5,10-methylenetetrahydropteroylglutamate is 8.5fold higher than its NADP+-dependent activity. While the NAD+-dependent activity of MTHFD2 slightly decreases, its maximal NADP+-dependent activity considerably increases with 5,10-methylenetetrahydropteroylpentaglutamate compared to 5,10-methylenetetrahydropteroylglutamate) [Shin 2017]; NAD+ (the enzyme exhibits dual redox cofactor specificity, utilizing either NADP+ or NAD+. NAD+-dependent dehydrogenase activity of MTHFD2L with the substrate 5,10-methylenetetrahydropteroylglutamat is 3.4fold higher than its NADP+-dependent activity under saturating substrate conditions. While the NAD+-dependent activity of MTHFD2 slightly decreases, its maximal NADP+-dependent activity considerably increases with 5,10-methylenetetrahydropteroylpentaglutamate compared to 5,10-methylenetetrahydropteroylglutamate) [Shin 2017]; NADP+ (the enzyme exhibits dual redox cofactor specificity, utilizing either NADP+ or NAD+. NAD+-dependent dehydrogenase activity of MTHFD2 with the substrate 5,10-methylenetetrahydropteroylglutamate is 8.5fold higher than its NADP+-dependent activity. While the NAD+-dependent activity of MTHFD2 slightly decreases, its maximal NADP+-dependent activity considerably increases with 5,10-methylenetetrahydropteroylpentaglutamate compared to 5,10-methylenetetrahydropteroylglutamate) [Shin 2017]; NADP+ (the enzyme exhibits dual redox cofactor specificity, utilizing either NADP+ or NAD+. NAD+-dependent dehydrogenase activity of MTHFD2L with the substrate 5,10-methylenetetrahydropteroylglutamate is 3.4fold higher than its NADP+-dependent activity under saturating substrate conditions. While the NAD+-dependent activity of MTHFD2 slightly decreases, its maximal NADP+-dependent activity considerably increases with 5,10-methylenetetrahydropteroylpentaglutamate compared to 5,10-methylenetetrahydropteroylglutamate) [Shin 2017]; NAD+ (NAD+-dependent enzyme) [Gustafsson 2017]
Metals and ions in Homo sapiens: Mg2+ [Mackenzie 1988, Mackenzie 1997]; Mg2+ (absolute requirement) [Yang 1993]; Mg2+ (absolutely required) [Christensen 2005]
Activators (+) in Homo sapiens: phosphate (absolute requirement, phosphate can be replaced by its analog arsenate) [Yang 1993, Mackenzie 1997]; phosphate (absolutely required, binds in close proximity to the 2-hydroxyl of NAD through interactions with R166 and R198. Km-value of wild-type 0.412 mM) [Christensen 2005]
Inhibitors (-) in Homo sapiens: (2S)-2-[[4-[(6aR)-3-amino-1,9-dioxo-5,6,6a,7-tetrahydro-4H-imidazo[1,5-f]pteridin-8-yl]benzoyl]amino]pentanedioic acid (i.e. LY345899) [Gustafsson 2017]
KM in Homo sapiens: 0.171 mM for Mg2+ [Smith 1990]; 0.0046 mM for L-5,10-methylenetetrahydrofolate [Yang 1993]; 0.18 mM for Mg2+ [Yang 1993]; 2.5 mM for NAD+ [Yang 1993]; 0.005 mM for L-5,10-methylenetetrahydrofolate [Mackenzie 1997]; 0.096 mM for methenyltetrahydrofolate [Mackenzie 1997]; 0.132 mM for NAD+ [Mackenzie 1997]; 0.19 mM for phosphate [Mackenzie 1997]; 0.202 mM for NAD+ (wild-type, pH 7.3) [Christensen 2005]; 0.255 mM for NADP+ (mutant R198S, pH 7.3) [Christensen 2005]; 0.352 mM for NADP+ (wild-type, pH 7.3) [Christensen 2005]; 0.503 mM for NADP+ (mutant D133S, pH 7.3) [Christensen 2005]; 0.58 mM for NADP+ (mutant D133N, pH 7.3) [Christensen 2005]; 0.689 mM for NADP+ (mutant D190N, pH 7.3) [Christensen 2005]; 0.918 mM for NAD+ (mutant R198K, pH 7.3) [Christensen 2005]; 1.99 mM for NAD+ (mutant D133N, pH 7.3) [Christensen 2005]; 2.12 mM for NADP+ (mutant R198K, pH 7.3) [Christensen 2005]; 2.17 mM for NAD+ (mutant D133S, pH 7.3) [Christensen 2005]; 3.88 mM for NAD+ (mutant D190N, pH 7.3) [Christensen 2005]; 0.123 mM for 5,10-methylenetetrahydropteroylglutamate (pH 8.0, 30°C, at saturating concentrations of NADP+ (6.0 mM)) [Shin 2017]; 0.133 mM for 5,10-methylenetetrahydropteroylglutamate (pH 8.0, 30°C, at saturating concentrations of NAD+ (1.0 mM)) [Shin 2017]; 0.302 mM for 5,10-methylenetetrahydropteroylpentaglutamate (pH 8.0, 30°C, at saturating concentrations of NADP+ (6.0 mM)) [Shin 2017]; 0.359 mM for 5,10-methylenetetrahydropteroylpentaglutamate (pH 8.0, 30°C, at saturating concentrations of NAD+ (1.0 mM)) [Shin 2017]
kcat in Homo sapiens: 1.5 s-1 for 5,10-methylenetetrahydropteroylglutamate (pH 8.0, 30°C, at saturating concentrations of NADP+ (6.0 mM)) [Shin 2017]; 6.4 s-1 for 5,10-methylenetetrahydropteroylpentaglutamate (pH 8.0, 30°C, at saturating concentrations of NADP+ (6.0 mM)) [Shin 2017]; 12.4 s-1 for 5,10-methylenetetrahydropteroylglutamate (pH 8.0, 30°C, at saturating concentrations of NAD+ (1.0 mM)) [Shin 2017]; 15.4 s-1 for 5,10-methylenetetrahydropteroylpentaglutamate (pH 8.0, 30°C, at saturating concentrations of NAD+ (1.0 mM)) [Shin 2017]
kcat/KM in Homo sapiens: 12 mM-1 s-1 for 5,10-methylenetetrahydropteroylglutamate (pH 8.0, 30°C, at saturating concentrations of NADP+ (6.0 mM)) [Shin 2017]; 21 mM-1 s-1 for 5,10-methylenetetrahydropteroylpentaglutamate (pH 8.0, 30°C, at saturating concentrations of NADP+ (6.0 mM)) [Shin 2017]; 43 mM-1 s-1 for 5,10-methylenetetrahydropteroylpentaglutamate (pH 8.0, 30°C, at saturating concentrations of NAD+ (1.0 mM)) [Shin 2017]; 93 mM-1 s-1 for 5,10-methylenetetrahydropteroylglutamate (pH 8.0, 30°C, at saturating concentrations of NAD+ (1.0 mM)) [Shin 2017]
Specific activity in Homo sapiens: 0.0024 µmol/min/mg (cell line M4, human cutaneous melanoma) [Mejia 1985]; 0.0031 µmol/min/mg (cell line K562, human chronic myeolcytic leukemia) [Mejia 1985]; 0.0033 µmol/min/mg (cell line TL3, EBV-transformed) [Mejia 1985]; 0.0042 µmol/min/mg (cell line HCT-8R, human intestinal carcinoma) [Mejia 1985]; 0.0046 µmol/min/mg (cell line TL4, EBV-transformed) [Mejia 1985]; 0.0047 µmol/min/mg (cell line MG-63, human osteosarcoma) [Mejia 1985]; 0.0049 µmol/min/mg (cell line BeWo, human choriocarcinoma) [Mejia 1985]; 0.005 µmol/min/mg (cell line Raji, Burkitt lymphoma) [Mejia 1985]; 0.0055 µmol/min/mg (cell line MNNG/HOS, human osteosarcoma) [Mejia 1985]; 0.0069 µmol/min/mg (cell line MCF-7, human breast carcinoma) [Mejia 1985]; 0.0078 µmol/min/mg (cell line CCRF-CEM, human leukemia) [Mejia 1985]; 2.4 µmol/min/mg (cutaneous melanoma) [Mackenzie 1988]; 4.7 µmol/min/mg (osteosarcoma) [Mackenzie 1988]; 6.9 µmol/min/mg (breast carcinoma) [Mackenzie 1988]; 7.8 µmol/min/mg (leukemia) [Mackenzie 1988]; 8.9 µmol/min/mg (adenocarcinoma) [Mackenzie 1988]; 0.0003 µmol/min/mg (cell line MRC-5) [Smith 1990]; 0.0003 µmol/min/mg (HEP-G2 tumor in nude mice) [Smith 1990]; 0.0005 µmol/min/mg (human liver tumor) [Smith 1990]; 0.0012 µmol/min/mg (cell line Hl-60) [Smith 1990]; 0.0015 µmol/min/mg (cell line HEP-2) [Smith 1990]; 0.0027 µmol/min/mg (cell line MCF-7, 100% confluent) [Smith 1990]; 0.0028 µmol/min/mg (cell line KB) [Smith 1990]; 0.0035 µmol/min/mg (cell line MCF-7, 50% confluent) [Smith 1990]; 0.004 µmol/min/mg (cell line CCRF-CEM) [Smith 1990]; 0.0063 µmol/min/mg (cell line MOLT-4) [Smith 1990]; 40-44 µmol/min/mg [Mackenzie 1997]; 0.024 µmol/min/mg (mutant D190E, cosubstrate NAD+, pH 7.3) [Christensen 2005]; 0.156 µmol/min/mg (mutant R198A, cosubstrate NADP+, pH 7.3) [Christensen 2005]; 0.16 µmol/min/mg (mutant D133A, cosubstrate NADP+, pH 7.3) [Christensen 2005]; 0.17 µmol/min/mg (mutant R198A, cosubstrate NAD+, pH 7.3) [Christensen 2005]; 0.207 µmol/min/mg (mutant R198S, cosubstrate NAD+, pH 7.3) [Christensen 2005]; 0.392 µmol/min/mg (mutant D133A, cosubstrate NAD+, pH 7.3) [Christensen 2005]; 1.01 µmol/min/mg (mutant D133S, cosubstrate NADP+, pH 7.3) [Christensen 2005]; 1.24 µmol/min/mg (mutant R198K, cosubstrate NADP+, pH 7.3) [Christensen 2005]; 1.54 µmol/min/mg (mutant R198S, cosubstrate NADP+, pH 7.3) [Christensen 2005]; 2-2.5 µmol/min/mg (wild-type, cosubstrate NAD+, pH 7.3) [Christensen 2005]; 2.4 µmol/min/mg (mutant D133N, cosubstrate NADP+, pH 7.3) [Christensen 2005]
Specific activity in Homo sapiens: 2.92 µmol/min/mg (wild-type, cosubstrate NADP+, pH 7.3) [Christensen 2005]; 3.64 µmol/min/mg (mutant D190N, cosubstrate NAD+, pH 7.3) [Christensen 2005]; 3.96 µmol/min/mg (mutant D190N, cosubstrate NADP+, pH 7.3) [Christensen 2005]; 3.99 µmol/min/mg (mutant D133S, cosubstrate NAD+, pH 7.3) [Christensen 2005]; 4.6 µmol/min/mg (mutant D133N, cosubstrate NAD+, pH 7.3) [Christensen 2005]; 12.6 µmol/min/mg (mutant R198K, cosubstrate NAD+, pH 7.3) [Christensen 2005]
Function in Homo sapiens: metabolism (the enzyme is involved in folate pathway. It is involved in mitochondrial NADPH production. It is proposed that isoenzyme MTHFD2 may be expressed to boost flux through the mitochondrial folate pathway during early periods of embryogenesis when isoenzyme MTHFD2L alone is not sufficient to support high rates of cell proliferation) [Shin 2017]; metabolism the mitochondrial methylenetetrahydrofolate dehydrogenase/cyclohydrolase(MTHFD2)-controlled cluster redirects metabolism to glycine synthesis to replenish purine nucleotides. Since endothelial cells secrete purines in response to oxPAPC, the MTHFD2-controlled response maintains endothelial ATP. Accordingly, MTHFD2-dependent glycine synthesis is a prerequisite for angiogenesis. It is proposed that endothelial cells undergo MTHFD2-mediated reprogramming toward serine-glycine and mitochondrial one-carbon metabolism to compensate for the loss of ATP in response to oxidized phospholipids during atherosclerosis [Hitzel 2018]
Expression in Homo sapiens: up-regulated (upregulation and overexpression in cancer cells) [Gustafsson 2017]
Localisation in Homo sapiens: cytoplasm [Mackenzie 1988, Barlowe 1990, Tremblay 1995, Appling 1997, Mackenzie 1997]; cytosol [Mackenzie 1988, Barlowe 1990, Yang 1993]; mitochondrion [Peri 1993, Price 1993, Yang 1993, Tremblay 1995, Appling 1997, Mackenzie 1997, Shin 2017, Gustafsson 2017, Hitzel 2018]
Source tissue in Homo sapiens: blood [Mejia 1985]; fetus [Mejia 1985, Yang 1993]; fibroblast [Mejia 1985, Smith 1990, Peri 1993]; granulocyte [Mejia 1985]; leukocyte (cell line TL3and TL4, EBV-transformed) [Mejia 1985]; liver [Mejia 1985, Mackenzie 1988, Smith 1990, Saffroy 2004]; lymphoblast [Mejia 1985]; lymphocyte [Mejia 1985]; hepatocarcinoma cell [Saffroy 2004]; carcinoma cell (highly expressed in many cancer types) [Shin 2017]; embryo (both Mthfd2 and Mthfd2l are expressed during embryogenesis but differ in timing of expression. Mthfd2l expression is low in early developmental stages but begins to increase at embryonic day 10.5 and remains elevated through birth while Mthfd2 is expressed more abundantly during early developmental stages and begins to taper off, with little or no expression observed in most adult tissues) [Shin 2017]; upregulation and overexpression in cancer cells [Gustafsson 2017]; aortic endothelial cell [Hitzel 2018]
Variants in Homo sapiens: C677T (one of several polymorphisms, leads to increased risk of hepatocellular carcinoma in patients with alcoholic cirrhosis, determination of genotypes in liver transplant patients with cirrhosis with and without hepatocellular carcinoma and in healthy persons) [Saffroy 2004]; D133A (cosubstrate NAD+, 1.7% of wild-type activity, cosubstrate NADP+, 5.5% of wild-type activity) [Christensen 2005]; D133E (no enzymic activity) [Christensen 2005]; D133N (cosubstrate NAD+, 20.4% of wild-type activity, cosubstrate NADP+, 82.2% of wild-type activity) [Christensen 2005]; D133S (cosubstrate NAD+, 17.8% of wild-type activity, cosubstrate NADP+, 34.5% of wild-type activity) [Christensen 2005]; D190A (no enzymic activity) [Christensen 2005]; D190E (cosubstrate NAD+, 1% of wild-type activity) [Christensen 2005]; D190N (cosubstrate NAD+, 16% of wild-type activity) [Christensen 2005]; D190S (no enzymic activity) [Christensen 2005]; R166A (no enzymic activity) [Christensen 2005]; R166K (no enzymic activity) [Christensen 2005]; R166S (no enzymic activity) [Christensen 2005]; R198A (cosubstrate NAD+, 0.7% of wild-type activity, cosubstrate NADP+, 5.3% of wild-type activity) [Christensen 2005]; R198K (cosubstrate NAD+, 56% of wild-type activity, cosubstrate NADP+, 42% of wild-type activity) [Christensen 2005]; R198S (cosubstrate NAD+, 0.9% of wild-type activity, cosubstrate NADP+, 53% of wild-type activity) [Christensen 2005]
Molecular weight in Homo sapiens: 34000 Da [Mackenzie 1988, Peri 1993, Mackenzie 1997]; 37000 Da [Mackenzie 1997]; 36700 Da [Shin 2017]
Storage in Homo sapiens: -80°C, enzyme is stable in 20-30% glycerol buffer and can be frozen for months without loss of activity [Mackenzie 1997]
Crystal structure in Homo sapiens: construction of homology model [Christensen 2005]; crystal structure of the enzyme (MTHFD2) in complex with a substrate-based inhibitor and the enzyme cofactors NAD+ and inorganic phosphate [Gustafsson 2017]
Cloning in Homo sapiens: recombinant enzyme, expressed in Escherichia coli [Yang 1993]; cloned cDNA for the human enzyme expressed in Escherichia coli K-38 [Mackenzie 1997]; 6His-tagged enzyme is expressed in Escherichia coli [Shin 2017]; expression in Escherichia coli BL21(DE3) [Gustafsson 2017]
Purification in Homo sapiens: recombinant enzyme, expressed in Escherichia coli [Yang 1993, Mackenzie 1997]
Application in Homo sapiens: medicine (the enzyme (MTHFD2) is highly relevant as an anticancer target) [Gustafsson 2017]
Names used in Homo sapiens: methylenetetrahydrofolate dehydrogenase-methenyltetrahydrofolate cyclohydrolase [Mackenzie 1988, Peri 1993, Patel 2002]; Mg2+-/phosphate-dependent dehydrogenase [Yang 1993]; methylenetetrahydrofolate reductase [Saffroy 2004]; cf. EC 1.5.1.20 [Saffroy 2004]; MTHFR [Saffroy 2004]; 5,10-CH2-THF dehydrogenase [Shin 2017]; methylenetetrahydrofolate dehydrogenase/methenyltetrahydrofolate cyclohydrolase [Shin 2017]; MTHFD2 [Shin 2017, Gustafsson 2017, Hitzel 2018]; MTHFD2L [Shin 2017]; methylenetetrahydrofolate dehydrogenase/cyclohydrolase [Hitzel 2018]

Protein in Mus musculus: mouse, Ehrlich ascites tumor cells [Moore 1974, Ragsdale 1984, Mejia 1986, Rios-Orlandi 1988, Belanger 1989, Yang 1993, Mackenzie 1997]; C57 black mice, murine ascites tumor lines, T-cell lymphoma EL4, Moloney virus-induced lymphoma YAC, mouse melanoma M4(original designation RPMI 7272), 3T3-SV40; mouse, Ehrlich ascites tumor cells; Ehrlich ascites line Swiss mice; DBA mice, mastocyma P815 (ATCC TIB 64); cell lines YAC, P815 [Mejia 1985]; studied in [Mackenzie 1988, Price 1993, Tremblay 1995, Appling 1997, Di Pietro 2002, Patel 2002]; mouse, Ehrlich ascites tumor cells; cell lines YAC, P815 [Mejia 1988]; Ehrlich ascites line Swiss mice [Smith 1990]; murine cell lines NIH 3T3, Balb/C 3T3, Balb/C 3T3-SV-T2(SV40-transformed), C3H 10T1/2, YAC(Moloney virus transformed), PSI-2(a murine ecotropic packaging cell line) [Peri 1993]; Mthfr (Q9WU20) (gene mthfr) [Takeya 2003]; Mthfd2 (P18155) (gene nmdmc) [Di Pietro 2004]; bifunctional enzyme [Patel 2003]; bifunctional NAD-dependent methylenetetrahydrofolate dehydrogenase-methenyltetrahydrofolate cyclohydrolase [Patel 2005]; Mthfd2 (P18155) [Yue 2020]
Natural substrates and products in Mus musculus: L-5,10-methenyl-tetrahydrofolate + NADH <=> L-5,10-methylenetetrahydrofolate + NAD+ [Moore 1974, Ragsdale 1984, Mejia 1985, Mejia 1986, Mackenzie 1988, Mejia 1988, Rios-Orlandi 1988, Belanger 1989, Smith 1990, Peri 1993, Price 1993, Yang 1993, Tremblay 1995, Appling 1997, Mackenzie 1997, Di Pietro 2002, Patel 2002]; L-5,10-methylenetetrahydrofolate + NAD+ <=> 5,10-methenyl-tetrahydrofolate + NADH [Moore 1974, Ragsdale 1984, Mejia 1985, Mejia 1986, Mackenzie 1988, Mejia 1988, Rios-Orlandi 1988, Belanger 1989, Smith 1990, Peri 1993, Price 1993, Yang 1993, Tremblay 1995, Appling 1997, Mackenzie 1997, Di Pietro 2002, Patel 2002]; enzyme deficiency results in a number of diseases [Takeya 2003]; 5,10-methylenetetrahydrofolate + NAD+ -> 5,10-methenyltetrahydrofolate + NADH (enzyme provides one-carbon units for purine synthesis during embryogenesis, metabolism overview) [Di Pietro 2004]; 5,10-methylenetetrahydrofolate + NAD+ -> 5,10-methenyltetrahydrofolate + NADH [Patel 2003]; 5,10-methylenetetrahydrofolate + NAD+ <=> 5,10-methenyltetrahydrofolate + NADH + H+ [Yue 2020]; MTHFD2 interacts with mitochondrial ETC complex III in mitochondria, mechanism [Yue 2020]
Substrates and products in Mus musculus: level of enzyme activity appears to be strain dependent with Swiss mice having the highest activity [Smith 1990]; 5,10-methylenetetrahydrofolate + NAD+ -> 5,10-methenyltetrahydrofolate + NADH (N-terminal catalytic domain) [Takeya 2003]; 5,10-methylenetetrahydrofolate + NAD+ -> 5,10-methenyltetrahydrofolate + NADH [Di Pietro 2004]
Cofactors in Mus musculus: NAD+ (Ehrlich ascites tumor cells contains 2 enzymes, NAD+ dependent and NADP+ dependent dehydrogenase) [Moore 1974, Mackenzie 1988]; NAD+ [Ragsdale 1984, Mejia 1986, Mejia 1988, Rios-Orlandi 1988, Yang 1993, Appling 1997, Takeya 2003, Yue 2020]; FAD (required for enzyme stability, binding site comprises amino acid residues 95-228) [Takeya 2003]; NAD+ (dependent on) [Di Pietro 2004, Patel 2003]; NADH [Yue 2020]
Metals and ions in Mus musculus: Mg2+ (NAD+ dependent enzyme from Ehrlich ascites tumor cells requires Mg2+ or Mn2+ for activity) [Moore 1974, Ragsdale 1984]; Mn2+ (NAD+ dependent enzyme from Ehrlich ascites tumor cells requires Mg2+ or Mn2+ for activity) [Moore 1974, Ragsdale 1984]; Ca2+ (can substitute for Mg2+) [Mejia 1986]; Mg2+ [Mejia 1986, Mackenzie 1988, Mejia 1988, Rios-Orlandi 1988, Belanger 1989, Yang 1993, Mackenzie 1997]; Mn2+ [Mejia 1986, Mackenzie 1988, Belanger 1989]; Mg2+ (required) [Patel 2003]; phosphate (required) [Patel 2003]
Activators (+) in Mus musculus: arsenate (0.8 mM 104% activity) [Mejia 1986]; phosphate [Mejia 1986, Yang 1993, Mackenzie 1997]; phosphate (requires phosphate anions for stability) [Rios-Orlandi 1988]
Inhibitors (-) in Mus musculus: EDTA (NAD+ dependent enzyme from Ehrlich ascites tumor cells) [Moore 1974]; S-adenosyl-L-methionine (allosteric inhibitor, enzyme contains a binding site at the C-terminus) [Takeya 2003]
KM in Mus musculus: 0.019 mM for L-5,10-methylenetetrahydrofolate [Mejia 1986, Mackenzie 1997]; 0.111 mM for NAD+ [Mejia 1986, Mackenzie 1997]; 0.15 mM for 5,10-methenyltetrahydrofolate [Mejia 1986]; 0.17 mM for phosphate [Mejia 1986, Mackenzie 1997]; 0.25 mM for Mg2+ [Mejia 1986, Mackenzie 1997]; 0.793 mM for arsenate [Mejia 1986]; 0.155 mM for 5,10-methenyltetrahydrofolate [Mackenzie 1997]
Specific activity in Mus musculus: 0.0004 µmol/min/mg (spleen) [Mejia 1985]; 0.0007 µmol/min/mg (thymus) [Mejia 1985]; 0.0034 µmol/min/mg (bone marrow) [Mejia 1985]; 0.0039 µmol/min/mg (cell line 3T3, mouse embryo) [Mejia 1985]; 0.0042 µmol/min/mg (L-cells, Reovirus infected) [Mejia 1985]; 0.0055 µmol/min/mg (cell line P815, murine mastocytoma) [Mejia 1985]; 0.0059 µmol/min/mg (cell line P815, ascites in vivo) [Mejia 1985]; 0.0066 µmol/min/mg (cell line EL4, ascites in vivo) [Mejia 1985]; 0.0068 µmol/min/mg (L-cells, murine fibroblast) [Mejia 1985]; 0.0089 µmol/min/mg (Ehrlich ascites, ascites in vivo) [Mejia 1985]; 0.0094 µmol/min/mg (cell line EL4, murine T-cell lymphoma) [Mejia 1985]; 0.0097 µmol/min/mg (cell line YAC, murine lymphoma (Moloney virus-induced)) [Mejia 1985]; 0.0105 µmol/min/mg (cell line 3T3-SV40, SV40 transformed) [Mejia 1985]; 0.02 µmol/min/mg (Ehrlich ascites, murine mastocytoma) [Mejia 1985]; 38 µmol/min/mg [Mejia 1986]; 2.7 µmol/min/mg (fibroblast) [Mackenzie 1988]; 3.4 µmol/min/mg (embryo fibroblast) [Mackenzie 1988]; 5.5 µmol/min/mg (mastocytoma) [Mackenzie 1988]; 9.4 µmol/min/mg (T-cell lymphoma) [Mackenzie 1988]; 9.7 µmol/min/mg (lymphoma) [Mackenzie 1988]; 12.9 µmol/min/mg (embryonal carcinoma) [Mackenzie 1988]; 0.0001 µmol/min/mg (C-57/Bl, bone marrow and whole adrenal, CD-1, adrenal) [Smith 1990]; 0.0002 µmol/min/mg (CD-1, spleen) [Smith 1990]; 0.0004 µmol/min/mg (CD-1, bone marrow) [Smith 1990]; 0.0005 µmol/min/mg (colon 38 solid tumor) [Smith 1990]; 0.0011 µmol/min/mg (Swiss, bone marrow) [Smith 1990]; 0.0017 µmol/min/mg (cell line B-16 solid tumor) [Smith 1990]; 0.0039 µmol/min/mg (cell line P-388 in vitro) [Smith 1990]; 0.0042 µmol/min/mg (cell line Y1) [Smith 1990]; 0.0045 µmol/min/mg (cell line CHO) [Smith 1990]; 0.005 µmol/min/mg (Ehrlich ascites) [Smith 1990]; 0.0063 µmol/min/mg (cell line B-16 in vitro) [Smith 1990]; 0.0071 µmol/min/mg (cell line P-388 leukemia ip) [Smith 1990]; 31.9 µmol/min/mg [Mackenzie 1997]
Function in Mus musculus: malfunction (Mthfd2 knockdown (KD) results in loss of typical stem cell morphology with reduced alkaline phosphatase (AP) staining. Mthfd2 depletion results in differentiation of mESCs. Two MTHFD2-specific inhibitors, MIN and NIT, are used to inhibit MTHFD2 enzymatic activity in mESCs. Both MIN- and MIT-treated mESCs (MImESCs) maintain typical stem cell morphology and pluripotency-associated marker gene expression. Mthfd2 deficiency induces mitochondrial dysfunction by regulating the activity of complex III. The mitochondrial membrane potential (MMP) and ATP production are decreased and cellular ROS levels are increased in Mthfd2 KD mESCs. Mthfd2 depletion hinders DNA repair in mESCs) [Yue 2020]; physiological function (Mthfd2 modulates mitochondrial function and DNA repair to maintain the pluripotency of mouse stem cells. The methylenetetrahydrofolate dehydrogenase (NAD+-dependent), methenyltetrahydrofolate cyclohydrolase (Mthfd2), plays an essential role in maintaining embryonic stem cell pluripotency and promoting complete reprogramming of induced pluripotent stem cells. Mechanistically, in mitochondria, Mthfd2 maintains the integrity of the mitochondrial respiratory chain and prevents mitochondrial dysfunction. In the nucleus, Mthfd2 stabilizes the phosphorylation of EXO1 to support DNA end resection and promote homologous recombination repair. Mthfd2 is a dual-function factor in determining the pluripotency of pluripotent stem cells through both mitochondrial and nuclear pathways, ultimately ensuring safe application of pluripotent stem cells. Key role of Mthfd2 in the maintenance of mESC self-renewal. MTHFD2 has nonenzymatic functions in mESCs. MTHFD2 interacts with CDK1 and EXO1 to regulate DNA damage level in mESCs. Mthfd2 modulates homologous recombination repair by regulating EXO1 phosphorylation via affecting the kinase activity of CDK1 to modulate homologous recombination repair and protect genomic integrity) [Yue 2020]
Localisation in Mus musculus: cytoplasm [Mackenzie 1988, Tremblay 1995, Appling 1997, Mackenzie 1997]; cytosol [Mackenzie 1988, Yang 1993]; mitochondrion [Mejia 1988, Peri 1993, Price 1993, Yang 1993, Tremblay 1995, Appling 1997, Mackenzie 1997, Di Pietro 2002, Di Pietro 2004, Patel 2003, Patel 2005, Yue 2020]; MTHFD2 was localized to both the nucleus and mitochondria in mouse embryonic stem cell (mESCs) [Yue 2020]; nucleus [Yue 2020]
Source tissue in Mus musculus: Ehrlich ascites carcinoma cell [Moore 1974, Ragsdale 1984, Yang 1993]; bone marrow [Mejia 1985, Smith 1990, Peri 1993]; embryo [Mejia 1985, Peri 1993, Tremblay 1995, Di Pietro 2002]; fibroblast [Mejia 1985, Smith 1990, Peri 1993, Di Pietro 2002, Patel 2005]; leukocyte (cell line 3T3, mouse embryo) [Mejia 1985]; liver (embryonic liver) [Mejia 1985]; spleen [Mejia 1985]; thymus [Mejia 1985]; liver [Mackenzie 1988, Smith 1990, Takeya 2003, Di Pietro 2004]; embryo (enzyme is mainly expressed during embryogenesis for purine synthesis) [Di Pietro 2004]; expression pattern analysis, elevated enzyme expression in tumour cells due to different folate-mediated support of purine synthesis compared to normal cells [Di Pietro 2004]; embryo (enzyme is expressed during embryogenesis and in all immortilized cells) [Patel 2003]; fibroblast (primary embryonic) [Patel 2003]; cell growth studies, wild-type and mutant cell lines, overview [Patel 2003]; embryonic stem cell [Yue 2020]

References:
[Moore 1974] Moore, M.R.; O'Brien, W.E.; Ljungdahl, L.G. Purification and characterisation of nicotinamide adenine dinucleotide-dependent methylenetetrahydrofolate dehydrogenase from Clostridium formicoaceticum (1974), J. Biol. Chem., 249, 5250-5253.
[Ragsdale 1984] Ragsdale, S.W.; Ljungdahl, L.G. Purification and properties of NAD-dependent 5,10-methylenetetrahydrofolate dehydrogenase from Acetobacterium woodii (1984), J. Biol. Chem., 259, 3499-3503.
[Mejia 1985] Mejia, N.; Mackenzie, R.E. NAD-dependent methylenetetrahydrofolate dehydrogenase is expressed by immortal cells (1985), J. Biol. Chem., 260, 14616-14620.
[Mejia 1986] Mejia, N.; Rios-Orlandi, E.M.; Mackenzie, R.E. NAD-dependent methylenetetrahydrofolate dehydrogenase-methenyltetrahydrofolate cyclohydrolase from ascites tumor cells. Purification and properties (1986), J. Biol. Chem., 261, 9509-9513.
[Mackenzie 1988] Mackenzie, R.E.; Mejia, N.; Yang, X.M. Methylenetetrahydrofolate dehydrogenases in normal and transformed mammalian cells (1988), Adv. Enzyme Regul., 27, 31-39.
[Mejia 1988] Mejia, N.; Mackenzie, R.E. NAD-dependent methylenetetrahydrofolate dehydrogenase-methenyltetrahydrofolate cyclohydrolase in transformed cells is a mitochondrial enzyme (1988), Biochem. Biophys. Res. Commun., 155, 1-6.
[Rios-Orlandi 1988] Rios-Orlandi, E.M.; Mackenzie, R.E. The activities of the NAD-dependent methylenetetrahydrofolate dehydrogenase-methenyltetrahydrofolate cyclohydrolase from ascites tumor cells are kinetically independent (1988), J. Biol. Chem., 263, 4662-4667.
[Belanger 1989] Belanger, C.; Mackenzie, R.E. Isolation and characterization of cDNA clones encoding the murine NAD-dependent methylenetetrahydrofolate dehydrogenase-methenyltetrahydrofolate cyclohydrolase (1989), J. Biol. Chem., 264, 4837-4843.
[Barlowe 1990] Barlowe, C.K.; Appling, D.R. Isolation and characterization of a novel eukaryotic monofunctional NAD+-dependent 5,10-methylenetetrahydrofolate dehydrogenase (1990), Biochemistry, 29, 7089-7094.
[Smith 1990] Smith, G.K.; Banks, S.D.; Monaco, T.J.; Rigual, R.; Duch, D.S.; Mullin, R.J.; Huber, B.E. Activity of an NAD-dependent 5,10-methylenetetrahydrofolate dehydrogenase in normal tissue, neoplastic cells, and oncogene-transformed cells (1990), Arch. Biochem. Biophys., 283, 367-371.
[Peri 1993] Peri, K.G.; Mackenzie, R.E. NAD(+)-dependent methylenetetrahydrofolate dehydrogenase-cyclohydrolase: detection of the mRNA in normal murine tissues and transcriptional regulation of the gene in cell lines (1993), Biochim. Biophys. Acta, 1171, 281-287.
[Price 1993] Price, B.D.; Laughon, A. The isolation and characterization of a Drosophila gene encoding a putative NAD-dependent methylenetetrahydrofolate dehydrogenase-methenyltetrahydrofolate cyclohydrolase (1993), Biochim. Biophys. Acta, 1173, 94-98.
[Yang 1993] Yang, X.M.; Mackenzie, R.E. NAD-dependent methylenetetrahydrofolate dehydrogenase-methenyltetrahydrofolate cyclohydrolase is the mammalian homolog of the mitochondrial enzyme encoded by the yeast MIS1 gene (1993), Biochemistry, 32, 11118-11123.
[Tremblay 1995] Tremblay, G.B.; Sohi, S.S.; Retnakaran, A.; Mackenzie, R.E. NAD-dependent methylenetetrahydrofolate dehydrogenase-methenyltetrahydrofolate cyclohydrolase is targeted to the cytoplasm in insect cell lines (1995), FEBS Lett., 368, 177-182.
[Appling 1997] Appling, D.R.; West, M.G. Monofunctional NAD-dependent 5,10-methylenetetrahydrofolate dehydrogenase from Saccharomyces cerevisiae (1997), Methods Enzymol., 281, 178-188.
[Mackenzie 1997] Mackenzie, R.E. Mitochondrial NAD-dependent methylenetetrahydrofolate dehydrogenase-methenyltetrahydrofolate cyclohydrolase (1997), Methods Enzymol., 281, 171-177.
[Di Pietro 2002] Di Pietro, E.; Sirois, J.; Trenblay, M.L.; Mackenzie, R.E. Mitochondrial NAD-dependent methylenetetrahydrofolate dehydrogenase-methenyltetrahydrofolate cyclohydrolase is essential for embryonic development (2002), Mol. Cell. Biol., 22, 4158-4166.
[Patel 2002] Patel, H.; Christensen, K.E.; Mejia, N.; Mackenzie, R.E. Mammalian mitochondrial methylenetetrahydrofolate dehydrogenase-cyclohydrolase (2002), Arch. Biochem. Biophys., 403, 145-148.
[Takeya 2003] Takeya, C.; Esumi, M.; Shiroishi, T.; Hishida, R.; Yamamoto, T. Multiple single-nucleotide polymorphisms in the methylenetetrahydrofolate reductase and its truncated pseudogene of 23 inbred strains of mice (2003), Biochem. Biophys. Res. Commun., 312, 480-486.
[Di Pietro 2004] Di Pietro, E.; Wang, X.L.; MacKenzie, R.E. The expression of mitochondrial methylenetetrahydrofolate dehydrogenase-cyclohydrolase supports a role in rapid cell growth (2004), Biochim. Biophys. Acta, 1674, 78-84.
[Saffroy 2004] Saffroy, R.; Pham, P.; Chiappini, F.; Gross-Goupil, M.; Castera, L.; Azoulay, D.; Barrier, A.; Samuel, D.; Debuire, B.; Lemoine, A. The MTHFR 677C > T polymorphism is associated with an increased risk of hepatocellular carcinoma in patients with alcoholic cirrhosis (2004), Carcinogenesis, 25, 1443-1448.
[Patel 2003] Patel, H.; Pietro, E.D.; MacKenzie, R.E. Mammalian fibroblasts lacking mitochondrial NAD+-dependent methylenetetrahydrofolate dehydrogenase-cyclohydrolase are glycine auxotrophs (2003), J. Biol. Chem., 278, 19436-19441.
[Patel 2005] Patel, H.; Di Pietro, E.; Mejia, N.; MacKenzie, R.E. NAD- and NADP-dependent mitochondrially targeted methylenetetrahydrofolate dehydrogenase-cyclohydrolases can rescue mthfd2 null fibroblasts (2005), Arch. Biochem. Biophys., 442, 133-139.
[Christensen 2005] Christensen, K.E.; Mirza, I.A.; Berghuis, A.M.; Mackenzie, R.E. Magnesium and phosphate ions enable NAD binding to methylenetetrahydrofolate dehydrogenase-methenyltetrahydrofolate cyclohydrolase (2005), J. Biol. Chem., 280, 34316-34323.
[Shin 2017] Shin, M.; Momb, J.; Appling, D.R. Human mitochondrial MTHFD2 is a dual redox cofactor-specific methylenetetrahydrofolate dehydrogenase/methenyltetrahydrofolate cyclohydrolase (2017), Cancer Metab., 5, 11 .
[Gustafsson 2017] Gustafsson, R.; Jemth, A.S.; Gustafsson, N.M.; Faernegardh, K.; Loseva, O.; Wiita, E.; Bonagas, N.; Dahllund, L.; Llona-Minguez, S.; Haeggblad, M.; Henriksson, M.; Andersson, Y.; Homan, E.; Helleday, T.; Stenmark, P. Crystal structure of the emerging cancer target MTHFD2 in complex with a substrate-based inhibitor (2017), Cancer Res., 77, 937-948 .
[Hitzel 2018] Hitzel, J.; Lee, E.; Zhang, Y.; Bibli, S.I.; Li, X.; Zukunft, S.; Pflueger, B.; Hu, J.; Schuermann, C.; Vasconez, A.E.; Oo, J.A.; Kratzer, A.; Kumar, S.; Rezende, F.; Josipovic, I.; Thomas, D.; Giral, H.; Schreiber, Y.; Geisslinger, G.; Fork, C.; Yang, X.; Sigala, F.; Romanoski, C.E.; Kroll, J.; Jo, H.; Lan, L.a.n.d. Oxidized phospholipids regulate amino acid metabolism through MTHFD2 to facilitate nucleotide release in endothelial cells (2018), Nat. Commun., 9, 2292 .
[Yue 2020] Yue, L.; Pei, Y.; Zhong, L.; Yang, H.; Wang, Y.; Zhang, W.; Chen, N.; Zhu, Q.; Gao, J.; Zhi, M.; Wen, B.; Zhang, S.; Xiang, J.; Wei, Q.; Liang, H.; Cao, S.; Lou, H.; Chen, Z.; Han, J. Mthfd2 modulates mitochondrial function and DNA repair to maintain the pluripotency of mouse stem cells (2020), Stem Cell Reports, 15, 529-545 .